Organism: Francisella tularensis subsp. holarctica (strain OSU18)

Sub-pathway: L-tryptophan from chorismate
Step 2 of 5: Anthranilate phosphoribosyltransferase, gene trpD (FTH_1881), UniProt Q0BJW6, EC 2.4.2.18
  N-(5-phospho-beta-D-ribosyl)anthranilate + diphosphate = 5-phospho-alpha-D-ribose 1-diphosphate + anthranilate [RHEA:11768]
  Cofactors: Mg(2+)
  Evidence for the pathway: by sequence model
Step 5 of 5: Tryptophan synthase alpha chain, gene trpA (FTH_0092), UniProt Q0BP46, EC 4.2.1.20
  (1S,2R)-1-C-(indol-3-yl)glycerol 3-phosphate + L-serine = D-glyceraldehyde 3-phosphate + L-tryptophan + H2O [RHEA:10532]
  Function: The alpha subunit is responsible for the aldol cleavage of indoleglycerol phosphate to indole and glyceraldehyde 3-phosphate.
  Evidence for the pathway: by sequence model
Step 5 of 5: Tryptophan synthase beta chain, gene trpB (FTH_0093), UniProt Q0BP45, EC 4.2.1.20
  (1S,2R)-1-C-(indol-3-yl)glycerol 3-phosphate + L-serine = D-glyceraldehyde 3-phosphate + L-tryptophan + H2O [RHEA:10532]
  Cofactors: pyridoxal 5'-phosphate
  Function: The beta subunit is responsible for the synthesis of L-tryptophan from indole and L-serine.
  Evidence for the pathway: by sequence model

Pathway: L-tryptophan biosynthesis (amino-acid biosynthesis) in Francisella tularensis subsp. holarctica (strain OSU18).
